MNXR131237: carboxypeptidase M

Reaction: Met-enkephalin (MNXM12239) + L-lysine (MNXM1364268) = Met-enkephalin-Lys (MNXM168313) + H2O (WATER)
Not balanced or not checked.
Compounds:
- Met-enkephalin (MNXM12239; chebi:189868), C27H35N5O7S, charge 0, SMILES CSCC[C@H](NC(=O)[C@H](CC1=CC=CC=C1)NC(=O)CNC(=O)CNC(=O)[C@@H]([NH3+])CC1=CC=C(O)C=C1)C(=O)[O-]
- L-lysine (MNXM1364268; chebi:32551), C6H15N2O2, charge 1, SMILES [NH3+]CCCC[C@H]([NH3+])C(=O)[O-]
- Met-enkephalin-Lys (MNXM168313; sabiorkM:27587)
- H2O (WATER; mnx:WATER), H2O, charge 0, SMILES [H]O[H]
EC numbers: 3.4.17.12 (carboxypeptidase M)

The same reaction in each source database:
- SABIO-RK 12333: H2O + Met-enkephalin-Lys = L-Lysine + MET-enkephalin
